A KEGG ortholog group

[Functional classification]
* KEGG Orthology (KO) > Brite Hierarchies > Protein families: genetic information processing > Membrane trafficking
* Membrane trafficking > Endocytosis > Clathrin-mediated endocytosis > Other core components

The ortholog described above: clathrin coat assembly protein AP180
KEGG ortholog K20043
Symbol: SNAP91, AP180, CALM

[Genes in model organisms]
* Homo sapiens (human): SNAP91
* Mus musculus (house mouse): Snap91
* Rattus norvegicus (rat): Snap91
* Danio rerio (zebrafish): snap91b, snap91a

[Cross-references]
* GO: 0005545

[References]
* Maritzen T et al. Turning CALM into excitement: AP180 and CALM in endocytosis and disease. Biol Cell 104:588-602 (2012) doi:10.1111/boc.201200008
